Negative regulation of the TRAIL-driven pathway
Natural Product Mediated Regulation of Death Receptors and Intracellular Machinery: Fresh from the Pipeline about TRAIL-Mediated Signaling and Natural TRAIL Sensitizers. Durray Shahwar, et al. Int J Mol Sci. 2019 Apr;20(8):2010. PMC6515249, F2

Negative regulation of the TRAIL-driven pathway. (A) OVAAL, a long non-coding RNA, has been shown to promote interaction between STK3 and Raf-1. STK3 and Raf-1 work synchronously and activate the MEK/ERK pathway; (B) ERK has also been shown to stabilize MCL-1. ERK is also activated by TRAF6 and GADD34 to stabilize MCL-1. OVAAL is transcriptionally upregulated by c-Myc; (C) Post-translational modifications have been shown to effectively regulate caspase-8 and FADD. FADD is negatively regulated by C terminus HSC70-interacting protein (CHIP); (D) Caspase-8 is negatively regulated by Cullin-7; (E) ITCH involved in the negative regulation of c-FLIP.

Text mining of the figure suggests these Homo sapiens genes: STK3, OVAAL, TRAF6, ITCH
Text mining of the figure suggests these Mus musculus genes: Stk3, Traf6, Itch, Myc
